Metabolic pathways (part 18 of 19)
Source: KEGG, through Pathway Commons. Organism: Homo sapiens.
Pathway Commons derived these pairs by rule from the database's reactions. Any PMIDs belong to those reactions, and may not test the pair.

Relations between its molecules:
PHGDH controls production of 3-Phospho-hydroxy-pyruvic acid, 3-phospho-D-glyceric acid.
PHOSPHO1 controls production of PHOSPHOCHOLINE; choline [PMID 15175005].
PI4KB controls production of 1-phosphatidyl-1D-myo-inositol; 1-phosphatidyl-1D-myo-inositol 4-phosphate [PMID 9148941, 9405935, 10101268, 10559940, 11279162, 11923287 and 1 more].
Each of PIGF, PIGO controls production of 6-O-\{alpha-D-mannosyl-(1->2)-alpha-D-mannosyl-(1->6)-2-O-[(2-aminoethyl)phosphoryl]-alpha-D-mannosyl-(1->4)-alpha-D-glucosaminyl\}-O-acyl-1-phosphatidyl-1D-myo-inositol, 6-[6-(2-aminoethylphosphoryl)-alpha-mannosyl-(1->6)-2-(2-aminoethylphosphoryl)-alpha-mannosyl-(1->6)-alpha-2-(2-aminoethylphosphoryl)mannosyl-(1->4)-alpha-glucosaminyl]-O-acyl-1-phosphatidyl-1D-myo-inositol, phosphatidylethanolamine; diglyceride [PMID 8463218, 10781593, 15208306, 15632136].
PIGL controls production of 6-(N-acetyl-alpha-D-glucosaminyl)-1-phosphatidyl-1D-myo-inositol; acetic acid [PMID 10089216, 14742432]; 6-(alpha-D-glucosaminyl)-1-phosphatidyl-1D-myo-inositol [PMID 10085243, 14742432].
Each of PIGM, PIGX controls production of 6-(alpha-D-glucosaminyl)-O-acyl-1-phosphatidyl-1D-myo-inositol, dolichyl D-mannosyl phosphate, dolichyl phosphate; 6-O-[alpha-D-mannosyl-(1->4)-alpha-D-glucosaminyl]-O-acyl-1-phosphatidyl-1D-myo-inositol [PMID 11226175, 15635094].
PIGN controls production of 6-O-[alpha-D-mannosyl-(1->4)-alpha-D-glucosaminyl]-O-acyl-1-phosphatidyl-1D-myo-inositol, 6-O-\{2-O-[(2-aminoethyl)phosphoryl]-alpha-D-mannosyl-(1->4)-alpha-D-glucosaminyl\}-O-acyl-1-phosphatidyl-1D-myo-inositol, phosphatidylethanolamine; diglyceride [PMID 10574991].
PIGW controls production of 6-(alpha-D-glucosaminyl)-1-phosphatidyl-1D-myo-inositol, 6-(alpha-D-glucosaminyl)-O-acyl-1-phosphatidyl-1D-myo-inositol, coenzyme A, palmitoyl-CoA.
PIK3C2G controls production of 1-phosphatidyl-1D-myo-inositol 3,4-bisphosphate [PMID 7624799, 9113989, 9247130, 9286278, 9514948, 9516481 and 10 more]; 1-phosphatidyl-1D-myo-inositol 4-phosphate.
PIK3C3 controls production of 1-phosphatidyl-1D-myo-inositol; 1-phosphatidyl-1D-myo-inositol 3-phosphate [PMID 7628435].
PIP5K1B controls production of 1-phosphatidyl-1D-myo-inositol 4-phosphate; 1-phosphatidyl-1D-myo-inositol 4,5-bisphosphate [PMID 164238, 7852364, 8841185, 8955136, 9535851].
PIPOX controls production of (S)-1-piperideine-6-carboxylate, C00450, FAD, L-Pipecolate, sarcosine; glycine [PMID 10444331, 10642506]; hydrogen peroxide [PMID 10642506, 10772957, 24043460]; formaldehyde [PMID 10642506].
PISD controls production of L-serine, Phosphatidylserine, ethanolamine; phosphatidylethanolamine [PMID 9370338, 15052331].
Each of PLA2G4A, PLA2G4B, PLA2G4E controls production of 1-(alk-1-enyl)-2-acyl-sn-glycero-3-phosphoethanolamine, 1-(alk-1-enyl)-sn-glycero-3-phosphoethanolamine, 1-alkyl-sn-glycero-3-phosphocholine, 2-Lysolecithin, 2-acyl-1-alkyl-sn-glycero-3-phosphocholine, Lecithin, acyl-CoA, alpha-linolenic acid, arachidonic acid, coenzyme A, monocarboxylic acid anion; 2-acyl-sn-glycero-3-phosphocholine(1+) [PMID 15944408, 19501189, 20705608].
PLA2G5 controls production of 1-(alk-1-enyl)-2-acyl-sn-glycero-3-phosphoethanolamine, 1-(alk-1-enyl)-sn-glycero-3-phosphoethanolamine, 1-alkyl-sn-glycero-3-phosphocholine, 2-Lysolecithin, 2-acyl-1-alkyl-sn-glycero-3-phosphocholine, 2-acyl-sn-glycero-3-phosphocholine(1+), Lecithin, acyl-CoA, alpha-linolenic acid, coenzyme A, monocarboxylic acid anion; arachidonic acid [PMID 9495842].
PLAAT3 controls production of Lecithin, alpha-linolenic acid; 2-acyl-sn-glycero-3-phosphocholine(1+) [PMID 22825852, 24747663].
PLCE1 controls production of 1-phosphatidyl-1D-myo-inositol 4,5-bisphosphate, 1D-myo-inositol 1,4,5-trisphosphate; 1,2-diacyl-sn-glycerol [PMID 1333955, 1644792, 2550068, 2841328, 7890667, 8407970 and 12 more].
PLD1 controls production of Lecithin, ethanolamine, phosphatidic acid, phosphatidylethanolamine; choline [PMID 1637333, 2123453, 7876145, 8530346, 9140189, 9582313 and 17 more].
PLPP3 controls production of 1,2-diacyl-sn-glycerol, 1-alkyl 2-acylglycerol 3-phosphate, 1-alkyl-2-acyl-sn-glycerol, phosphatidic acid.
PNLIPRP2 controls production of 1,2-diacyl-sn-glycerol, 1-monoglyceride, fatty acid, triglyceride.
PNMT controls production of (R)-adrenaline, S-adenosyl-L-homocysteine.
PNP controls production of 2-Deoxy-D-ribose 1-phosphate, D-Ribose, Xanthine, alpha-D-ribose 1-phosphate; guanine [PMID 114517, 2104852, 3029074, 6087295, 6771276, 9305963 and 1 more]; 2'-deoxyguanosine, adenine, adenosine, guanosine, xanthosine [PMID 6087295, 9305963]; hypoxanthine [PMID 114517, 2104852, 3029074, 6087295, 6771276, 9305963 and 2 more]; inosine [PMID 6087295, 9305963, 14706628].
PNPO controls production of Pyridoxal, pyridoxal 5'-phosphate, pyridoxine; hydrogen peroxide [PMID 6380540, 12824491, 15182361].
Each of POLA1, POLA2, POLD1, POLD2, POLD3, POLD4, POLE, POLE2, POLE3, POLE4, POLG, POLG2, PRIM1, PRIM2, REV3L controls production of dCTP, dGTP, dTTP.
POLR3K controls production of CTP, UTP.
PON1 controls production of 4-hydroxyphenyl acetate, acetic acid, hydroquinone.
PPCDC controls production of N-[(R)-4-phosphopantothenoyl]-L-cysteine, Phosphopantetheine.
PPCS controls production of (R)-4'-phosphopantothenic acid, CMP, CTP, L-cysteine, N-[(R)-4-phosphopantothenoyl]-L-cysteine, adenosine 5'-monophosphate.
PPOX controls production of protoporphyrin, protoporphyrinogen; hydrogen peroxide [PMID 8771201, 23467411].
PPT1 controls production of coenzyme A, hexadecanoic acid, palmitoyl-CoA.
PRDX4 controls production of Oxidized trypanothione, ROOH, trypanothione.
PRDX6 controls production of 4-Coumaryl alcohol, Cytochrome cL, Reduced cytochrome cL, Sinapyl alcohol, coniferol, formaldehyde, guaiacyl lignin, methanol, p-hydroxyphenyl lignin, syringal lignin; hydrogen peroxide [PMID 9164836, 9665099, 10600166, 10753880, 11013238].
PRODH controls production of (S)-1-Pyrroline-5-carboxylic acid, 1,4-benzoquinone, L-proline, hydroquinone.
PRODH2 controls production of FAD, Hydroxyproline, L-1-Pyrroline-3-hydroxy-5-carboxylic acid.
PSAT1 controls production of 2-oxoglutaric acid, 3-Phospho-hydroxy-pyruvic acid, L-glutamic acid; O-phospho-L-serine [PMID 12633500].
PSPH controls production of O-phospho-L-serine; L-serine [PMID 9188776, 9573387].
PTDSS1 controls production of L-serine, Lecithin, Phosphatidylserine; choline [PMID 9642289, 19014349].
PTDSS2 controls production of L-serine, Phosphatidylserine; ethanolamine [PMID 9642289, 19014349]; phosphatidylethanolamine [PMID 19014349].
PTGIS controls production of prostaglandin I2 [PMID 15115769, 17641676]; prostaglandin H2.
PTS controls production of Triphosphate; dyspropterin [PMID 3536512, 7563095, 8137809, 8307017, 10531334, 10727395].
PYCR3 controls production of (S)-1-Pyrroline-5-carboxylic acid, 1,4-benzoquinone, Hydroxyproline, L-1-Pyrroline-3-hydroxy-5-carboxylic acid, L-proline, hydroquinone.
QDPR controls production of 5,6,7,8-Tetrahydro-biopterin; (6R)-L-erythro-6,7-dihydrobiopterin [PMID 7317032].
QPRT controls production of nicotinic acid D-ribonucleotide [PMID 9473669]; 5-O-phosphono-alpha-D-ribofuranosyl diphosphate, quinolinic acid.
RDH11 controls production of all-trans-retinol [PMID 1503811, 9705317, 11245473, 12036956, 12226107, 12372410 and 9 more]; all-trans-retinal.
RFK controls production of CDP, CTP, riboflavin; FMN [PMID 21308351].
RPIA controls production of D-Ribose 5-phosphate [PMID 14988808]; D-ribulose 5-phosphate.
RRM1 controls production of Oxidized trypanothione, ROOH, Reduced thioredoxin, dADP, dCDP, dGDP, trypanothione; thioredoxin disulfide [PMID 14729598].
SARDH controls production of glycine [PMID 10444331]; hydrogen peroxide, sarcosine; formaldehyde [PMID 10444331, 22825317].
SAT2 controls production of N-acetylputrescine, acetic acid, acetyl-CoA, coenzyme A, putrescine.
SC5D controls production of 5alpha-cholest-7-en-3beta-ol, Episterol, ergosta-5,7,24(28)-trien-3beta-ol; cholesta-5,7-dien-3beta-ol [PMID 10344195, 10786622, 12189593, 12812989, 14404284, 26114596].
SCLY controls production of L-alanine, L-selenocysteine, acceptor, hydrogen donor; selane [PMID 1483038, 20164179].
SCP2 controls production of 3alpha,7alpha,12alpha-trihydroxy-24-oxo-5beta-cholestan-26-oyl-CoA, choloyl-CoA, coenzyme A; propionyl-CoA [PMID 1703300, 8656081, 9245689, 10706581, 11734571, 12543708 and 1 more].
SDHA controls production of 1,4-benzoquinone, acceptor, fumaric acid, hydrogen donor, hydroquinone, succinic acid; FAD [PMID 6945861].
SDR16C5 controls production of all-trans-retinol; all-trans-retinal [PMID 1889753, 2935875, 3013304, 9228021, 9677409, 10329026 and 4 more].
SELENOI controls production of 1-(alk-1-enyl)-2-acyl-sn-glycero-3-phosphoethanolamine, 1-O-(alk-1-enyl)-2-O-acylglycerol, 1-alkyl-2-acetyl-sn-glycerol, 1-alkyl-2-acyl-sn-glycero-3-phosphoethanolamine, 1-alkyl-2-acyl-sn-glycerol, CDP-choline, CDP-ethanolamine, CMP, CMP-2-aminoethylphosphonate, Lecithin, O-phosphoethanolamine, PAF, diglyceride; phosphatidylethanolamine [PMID 10191259, 12221122, 17132865]; 1,2-diacyl-sn-glycerol [PMID 10191259, 12221122].
SEPHS1 controls production of Selenophosphate, selane; adenosine 5'-monophosphate [PMID 6461656, 8811175].
SGMS1 controls production of CDP-choline, CMP, Ceramide, Lecithin, PHOSPHOCHOLINE, Sphingomyelin; 1,2-diacyl-sn-glycerol [PMID 4339164, 4817756, 14685263, 14976195, 17449912, 28742512].
SGMS2 controls production of Ceramide, Lecithin, Sphingomyelin; 1,2-diacyl-sn-glycerol [PMID 4339164, 4817756, 14685263, 17449912, 17982138, 19233134 and 1 more].
SGPL1 controls production of Hexadecenal, sphingosine 1-phosphate; O-phosphoethanolamine [PMID 11018465, 14570870, 18558101, 30090628, 30635364].
SGSH controls production of leucomycin, sulfuric acid.
SHMT1 controls production of (6R)-5,10-methylenetetrahydrofolic acid, 2-Methylserine, D-alanine, L-Tetrahydro-folic acid, S(8)-aminomethyldihydrolipoylprotein, ammonia, dihydrolipoylprotein.
SI controls production of alpha-D-glucose [PMID 807575, 3800897, 3897250, 7906143, 9446624, 12547908 and 1 more]; sucrose; beta-D-fructofuranose [PMID 807575].
SLC27A5 controls production of (25R)-3alpha,7alpha-Dihydroxy-5beta-cholestanoyl-CoA, 3alpha,7alpha,12alpha-trihydroxy-5beta-cholestan-26-oic acid, 3alpha,7alpha-dihydroxy-5beta-cholestan-26-oic acid, chenodeoxycholic acid, chenodeoxycholoyl-CoA, coenzyme A; adenosine 5'-monophosphate [PMID 6639941, 16357361, 16868315, 17495600, 17901542]; (25R)-3alpha,7alpha,12alpha-trihydroxy-5beta-cholestan-26-oyl-CoA [PMID 10479480, 10749848, 11980911].
SMPD1 controls production of PHOSPHOCHOLINE, Sphingomyelin; Ceramide [PMID 1313189, 7523573, 10200443, 11031259, 11777929, 16636669].
SORD controls production of D-Fructose; D-glucitol [PMID 32367058].
SPHK2 controls production of sphingosine [PMID 12531554, 12815058, 16520486, 16584625, 16996023]; sphingosine 1-phosphate.
SPR controls production of 5,6,7,8-Tetrahydro-biopterin, 6-lactoyl-5,6,7,8-tetrahydropterin.
SPTLC1 controls production of 3-dehydrosphinganine, L-serine, coenzyme A, palmitoyl-CoA.
SQLE controls production of squalene; (S)-2,3-epoxysqualene [PMID 10666321].
SRM controls production of S-adenosylmethioninamine, putrescine, spermidine; 5'-S-methyl-5'-thioadenosine [PMID 2069720, 2730590, 8343131].
ST3GAL1 controls production of CMP, CMP-N-acetyl-beta-neuraminic acid, GM1b, MSGG, T antigen, alpha-N-acetylneuraminosyl-(2->3)-[beta-D-galactosyl-(1->3)-N-acetyl-beta-D-galactosaminyl-(1->4)]-beta-D-galactosyl-(1->4)-beta-D-glucosyl-(1<->1')-N-acylsphingosine, alpha-Neu5Ac-(2->3)-beta-D-Gal-(1->3)-beta-D-GalNAc-(1->4)-[alpha-Neu5Ac-(2->8)-alpha-Neu5Ac-(2->3)]-beta-D-Gal-(1->4)-beta-D-Glc-(1<->1')-Cer, alpha-NeuNAc-(2->3)-beta-D-Gal-(1->3)-beta-D-GalNAc-(1->4)-[alpha-NeuNAc-(2->3)]-beta-D-Gal-(1->4)-beta-D-Glc-(1<->1')-Cer, beta-D-Gal-(1->3)-beta-D-GalNAc-(1->4)-[alpha-Neu5Ac-(2->8)-alpha-Neu5Ac-(2->3)]-beta-D-Gal-(1->4)-beta-D-Glc-(1<->1')-Cer, beta-D-Gal-(1->3)-beta-D-GalNAc-(1->4)-beta-D-Gal-(1->4)-beta-D-Glc-(1<->1')-Cer, beta-D-Galp-(1->3)-beta-D-GalpNAc-(1->3)-alpha-D-Galp-(1->4)-beta-D-Galp-(1->4)-beta-D-Glcp-(1<->1')-Cer; alpha-N-acetylneuraminyl-(2->3)-beta-D-galactosyl-(1->3)-N-acetyl-alpha-D-galactosaminyl group [PMID 8027041, 10504389]; cytidine 5'-monophosphate [PMID 16474139].
Each of ST3GAL3, ST3GAL4 controls production of 1-acylglycerophosphoinositol, CMP; cytidine 5'-monophosphate [PMID 16474139].
ST3GAL5 controls production of CMP, CMP-N-acetyl-beta-neuraminic acid, beta-D-galactosyl-(1->4)-beta-D-glucosyl-(1<->1)-N-acylsphingosine, cytidine 5'-monophosphate; alpha-N-acetylneuraminyl-(2->3)-beta-D-galactosyl-(1->4)-beta-D-glucosyl-(1<->1')-ceramide [PMID 9822625].
ST3GAL6 controls production of CMP, cytidine 5'-monophosphate; alpha-Neup5NAc-(2->3)-beta-D-Galp-(1->4)-beta-D-GlcpNAc-(1->3)-beta-D-Galp-(1->4)-beta-D-Glcp-(1<->1')-Cer [PMID 10206952].
ST6GAL1 controls production of (3S)-citryl-CoA, 7-methylguanosine 5'-phosphate(1+), CMP, CMP-N-acetyl-beta-neuraminic acid; cytidine 5'-monophosphate [PMID 16474139].
ST6GALNAC1 controls production of 1,4-bis(2-ethylhexyl) sulfosuccinate, CMP, CMP-N-acetyl-beta-neuraminic acid, alpha-N-acetylneuraminyl-(2->3)-beta-D-galactosyl-(1->3)-N-acetyl-alpha-D-galactosaminyl group, cytidine 5'-monophosphate.
Each of ST6GALNAC3, ST6GALNAC4 controls production of CMP; cytidine 5'-monophosphate [PMID 16474139].
Each of ST6GALNAC5, ST6GALNAC6 controls production of CMP, cytidine 5'-monophosphate.
ST8SIA1 controls production of CMP, CMP-N-acetyl-beta-neuraminic acid, GM1b, N-acetylneuraminyl-(2->8)-N-acetylneuraminyl-(2->8)-N-acetylneuraminyl-(2->3)-beta-D-galactosyl-(1->4)-beta-D-glucosyl-(1<->1')-N-acylsphingosine, alpha-N-acetylneuraminyl-(2->3)-beta-D-galactosyl-(1->4)-beta-D-glucosyl-(1<->1')-ceramide, alpha-Neu5Ac-(2->3)-beta-D-Gal-(1->3)-beta-D-GalNAc-(1->4)-[alpha-Neu5Ac-(2->8)-alpha-Neu5Ac-(2->3)]-beta-D-Gal-(1->4)-beta-D-Glc-(1<->1')-Cer, alpha-Neu5Ac-(2->8)-alpha-Neu5Ac-(2->3)-beta-Gal-D-(1->3)-beta-D-GalNAc-(1->4)-[alpha-Neu5Ac-(2->8)-alpha-Neu5Ac-(2->3)]-beta-D-Gal-(1->4)-beta-D-Glc-(1<->1')-Cer, alpha-NeuNAc-(2->3)-beta-D-Gal-(1->3)-beta-D-GalNAc-(1->4)-[alpha-NeuNAc-(2->3)]-beta-D-Gal-(1->4)-beta-D-Glc-(1<->1')-Cer, cytidine 5'-monophosphate; alpha-Neu5Ac-(2->8)-alpha-Neu5Ac-(2->3)-beta-Gal-(1->3)-beta-GalNAc-(1->4)-[alpha-Neu5Ac-(2->3)]-beta-Gal-(1->4)-beta-Glc-(1<->1')-Cer, alpha-Neu5Ac-(2->8)-alpha-Neu5Ac-(2->3)-beta-Gal-(1->3)-beta-GalNAc-(1->4)-beta-Gal-(1->4)-beta-Glc-(1<->1')-Cer [PMID 8706663]; alpha-Neu5NAc-(2->8)-alpha-Neu5NAc-(2->3)-beta-D-Gal-(1->4)-beta-D-Glc-(1<->1')-Cer [PMID 9199191].
ST8SIA5 controls production of CMP, CMP-N-acetyl-beta-neuraminic acid, GM1b, alpha-Neu5Ac-(2->3)-beta-D-Gal-(1->3)-beta-D-GalNAc-(1->4)-[alpha-Neu5Ac-(2->8)-alpha-Neu5Ac-(2->3)]-beta-D-Gal-(1->4)-beta-D-Glc-(1<->1')-Cer, alpha-Neu5NAc-(2->8)-alpha-Neu5NAc-(2->3)-beta-D-Gal-(1->4)-beta-D-Glc-(1<->1')-Cer, alpha-NeuNAc-(2->3)-beta-D-Gal-(1->3)-beta-D-GalNAc-(1->4)-[alpha-NeuNAc-(2->3)]-beta-D-Gal-(1->4)-beta-D-Glc-(1<->1')-Cer, cytidine 5'-monophosphate; N-acetylneuraminyl-(2->8)-N-acetylneuraminyl-(2->8)-N-acetylneuraminyl-(2->3)-beta-D-galactosyl-(1->4)-beta-D-glucosyl-(1<->1')-N-acylsphingosine, alpha-Neu5Ac-(2->8)-alpha-Neu5Ac-(2->3)-beta-Gal-(1->3)-beta-GalNAc-(1->4)-[alpha-Neu5Ac-(2->3)]-beta-Gal-(1->4)-beta-Glc-(1<->1')-Cer, alpha-Neu5Ac-(2->8)-alpha-Neu5Ac-(2->3)-beta-Gal-(1->3)-beta-GalNAc-(1->4)-beta-Gal-(1->4)-beta-Glc-(1<->1')-Cer, alpha-Neu5Ac-(2->8)-alpha-Neu5Ac-(2->3)-beta-Gal-D-(1->3)-beta-D-GalNAc-(1->4)-[alpha-Neu5Ac-(2->8)-alpha-Neu5Ac-(2->3)]-beta-D-Gal-(1->4)-beta-D-Glc-(1<->1')-Cer [PMID 9199191].
STT3B controls production of (2,3,3-trimethyl-5-oxocyclopent-3-enyl)acetyl-CoA, G00008, dolichyl diphosphate, glycan G00008.
Each of SUCLA2, SUCLG1, SUCLG2 controls production of IDP, ITP, coenzyme A, succinic acid, succinyl-CoA.
SYNJ2 controls production of 1-phosphatidyl-1D-myo-inositol 4-phosphate [PMID 9388224, 9428629, 10224048, 10593988, 10753883, 11084340 and 3 more]; 1-phosphatidyl-1D-myo-inositol 4,5-bisphosphate.
TALDO1 controls production of D-erythrose 4-phosphate, D-glyceraldehyde 3-phosphate, beta-D-fructofuranose 6-phosphate, sedoheptulose 7-phosphate.
TAT controls production of 2-oxoglutaric acid, 4-hydroxyphenylpyruvic acid, 4-methylthio-2-oxobutanoic acid, L-alanine, L-glutamic acid, L-methionine, L-phenylalanine, ammonia, hydrogen peroxide, keto-phenylpyruvic acid, pyruvic acid; L-tyrosine [PMID 1973834].
TGDS controls production of dTDP-4-dehydro-6-deoxy-alpha-D-glucose, dTDP-alpha-D-glucose.
TH controls production of (6R)-L-erythro-6,7-dihydrobiopterin, L-dopa, L-tyrosine.
Each of THTPA, TPK1 controls production of Thiamin triphosphate, thiamine(1+) diphosphate.
Each of TK1, TK2 controls production of dTMP.
TKFC controls production of dihydroxyacetone, dihydroxyacetone phosphate.
TKTL2 controls production of D-Fructose 6-phosphate, D-Ribose 5-phosphate, D-erythrose 4-phosphate, D-glyceraldehyde 3-phosphate, D-xylulose 5-phosphate, beta-D-fructofuranose 6-phosphate, sedoheptulose 7-phosphate.
TM7SF2 controls production of 4,4-dimethyl-5alpha-cholesta-8,14,24-trien-3beta-ol, 4alpha-Methylfecosterol, 4alpha-methyl-5alpha-ergosta-8,14,24(28)-trien-3beta-ol; 14-demethyllanosterol [PMID 12618959, 16784888].
TPO controls production of 2-aminoacrylic acid, 3,3',5-triiodo-L-thyronine; L-thyroxine [PMID 67547].
TRIT1 controls production of prenyl diphosphate, tRNA containing 6-isopentenyladenosine, transfer RNA.
TUT4 controls production of UTP.
TYMP controls production of 2-Deoxy-D-ribose 1-phosphate [PMID 11103787]; 2'-deoxyguanosine, guanine.
TYMS controls production of dTMP, dihydrofolic acid.
TYR controls production of L-dopa [PMID 5294951]; L-dopaquinone [PMID 4853153, 5294951, 6766744, 9770375, 11812790, 12028586 and 4 more]; indole-5,6-quinone.
TYRP1 controls production of indole-5,6-quinone-2-carboxylic acid [PMID 11171088, 16704458, 25093188].
UCK1 controls production of CMP, IDP, UDP, dADP, dCDP, dGDP, dTDP, dUDP, uridine 5'-monophosphate.
UGCG controls production of Ceramide, Glucose, UDP, UDP-D-glucose, UDPglucose; D-glucosyl-N-acylsphingosine [PMID 8643456].
UGDH controls production of UDP-alpha-D-glucuronic acid.
UGT1A1 controls production of Glucuronide, UDP-alpha-D-glucuronic acid; UDP [PMID 1339448, 3082969, 4639028, 6654901, 6796486, 8027054 and 2 more].
UGT1A10 controls production of Glucuronide, UDP-alpha-D-glucuronic acid; UDP [PMID 18052085, 19545173, 27556486].
Each of UGT1A3, UGT1A9 controls production of Glucuronide, UDP-alpha-D-glucuronic acid; UDP [PMID 8687483, 12433823, 14570768, 15135306, 16258079].
UGT1A4 controls production of Glucuronide, UDP-alpha-D-glucuronic acid; UDP [PMID 1339448, 3082969, 4639028, 6654901, 6796486, 8027054 and 5 more].
Each of UGT1A5, UGT1A7, UGT1A8, UGT2A1, UGT2A2, UGT2A3, UGT2B10, UGT2B11, UGT2B15, UGT2B17, UGT2B28, UGT2B4, UGT2B7 controls production of Glucuronide, UDP-alpha-D-glucuronic acid; UDP [PMID 8687483, 16258079].
UGT1A6 controls production of Glucuronide, UDP-alpha-D-glucuronic acid; UDP [PMID 3705620, 8687483, 16258079, 17482904].
UGT8 controls production of Ceramide, Cerebroside, UDP-D-galactose; UDP [PMID 9125199, 9748263, 23290777].
UMPS controls production of uridine 5'-monophosphate.
UPB1 controls production of 3-aminoisobutyric acid, N-carbamoyl-beta-alanine, ammonia, beta-alanine.
UPP2 controls production of alpha-D-ribose 1-phosphate; uridine [PMID 7488099, 11278417, 12084455, 12849978]; uracil [PMID 6087295, 7488099, 9305963, 11278417, 12084455, 12849978 and 1 more].
URAD controls production of (S)-(+)-allantoin, 5-hydroxy-2-oxo-4-ureido-2,5-dihydro-1H-imidazole-5-carboxylic acid.
UROC1 controls production of Urocanate; 3-(4-oxo-4,5-dihydro-1H-imidazol-5-yl)propanoic acid [PMID 15221005, 19304569].
UROD controls production of coproporphyrinogen III, uroporphyrinogen III.
UROS controls production of preuroporphyrinogen, uroporphyrinogen III.
UXS1 controls production of UDP-alpha-D-xylose.
XDH controls production of 1,7-dimethyluric acid, 1,7-dimethylxanthine, Xanthine, hypoxanthine; hydrogen peroxide [PMID 6094556, 8670112, 12637268, 17301077, 18538891, 18538892 and 1 more]; 7,9-dihydro-1H-purine-2,6,8(3H)-trione [PMID 6094556, 8670112, 9091892, 12637268, 17301077, 19158351 and 2 more].
XYLB controls production of D-xylulose, D-xylulose 5-phosphate.
Each of XYLT1, XYLT2 controls production of UDP, beta-D-xylose.
Phosphatidylserine reacts with choline, ethanolamine.
Each of (20R,22R)-20,22-dihydroxycholesterol, cholesterol, corticosterone reacts with reduced adrenodoxin.
MSGG reacts with CMP, cytidine 5'-monophosphate.
Each of Gb4Cer, GA2 reacts with UDP, UDP-D-galactose, UDP-alpha-D-galactose.
GM1b reacts with CMP, CMP-N-acetyl-beta-neuraminic acid, cytidine 5'-monophosphate.
Each of G00007, G10599, alpha-Man-(1->2)-alpha-Man-(1->2)-alpha-Man-(1->3)-[alpha-Man-(1->2)-alpha-Man-(1->3)-[alpha-Man-(1->2)-alpha-Man-(1->6)]-alpha-Man-(1->6)]-beta-Man-(1->4)-beta-GlcNAc-(1->4)-alpha-GlcNAc(PP-Dol), glycan G10599, alpha-D-Glcp-(1->3)-alpha-D-Manp-(1->2)-alpha-D-Manp-(1->2)-alpha-D-Manp-(1->3)-[alpha-D-Manp-(1->2)-alpha-D-Manp-(1->3)-[alpha-D-Manp-(1->2)-alpha-D-Manp-(1->6)]-alpha-D-Manp-(1->6)]-beta-D-Manp-(1->4)-beta-D-GlcpNAc-(1->4)-alpha-D-GlcpNAc reacts with dolichyl beta-D-glucosyl phosphate, dolichyl phosphate.
Each of G10595, G10597, G10596, glycan G10595, alpha-Man-(1->2)-alpha-Man-(1->2)-alpha-Man-(1->3)-[alpha-Man-(1->2)-alpha-Man-(1->3)-alpha-Man-(1->6)]-beta-Man-(1->4)-beta-GlcNAc-(1->4)-alpha-GlcNAc(PP-Dol), alpha-Man-(1->2)-alpha-Man-(1->2)-alpha-Man-(1->3)-[alpha-Man-(1->6)-[alpha-Man-(1->2)-alpha-Man-(1->3)]-alpha-Man-(1->6)]-beta-Man-(1->4)-beta-GlcNAc-(1->4)-alpha-GlcNAc(PP-Dol) reacts with dolichyl D-mannosyl phosphate, dolichyl phosphate.
Each of G00006, (alpha-D-mannosyl)4-beta-D-mannosyldiacetylchitobiosyldiphosphodolichol reacts with dolichyl D-mannosyl phosphate.
Each of G00008, glycan G00008 reacts with dolichyl phosphate.
Each of Glucuronide, 6-(N-acetyl-alpha-D-glucosaminyl)-1-phosphatidyl-1D-myo-inositol, N(4)-\{beta-D-GlcNAc-(1->2)-[beta-D-GlcNAc-(1->4)]-alpha-D-Man-(1->3)-[beta-D-GlcNAc-(1->2)-[beta-D-GlcNAc-(1->4)]-[beta-D-GlcNAc-(1->6)]-alpha-D-Man-(1->6)]-beta-D-Man-(1->4)-beta-D-GlcNAc-(1->4)-beta-D-GlcNAc\}-L-Asn residue, dolichyl beta-D-glucosyl phosphate, N-acetyl-beta-D-glucosaminyl-(1->3)-N-acetyl-D-galactosaminyl group, (2S)-2-hydroxy monocarboxylic acid, cystine, GlcA-GlcNAc-GlcA-Gal-Gal-Xyl-Ser (heparan chain) reacts with UDP.
5,6,7,8-Tetrahydro-biopterin reacts with L-phenylalanine, L-tyrosine.
H2O reacts with GTP, NAD.
S-Adenosyl-L-methionine reacts with (R)-adrenaline, (R)-noradrenaline, 2-Polyprenyl-3-methyl-5-hydroxy-6-methoxy-1,4-benzoquinone, 2-Polyprenyl-6-methoxy-1,4-benzoquinone, 2-hexaprenyl-6-methoxy-1,4-benzoquinone, 3,4-dihydroxymandelic acid, 3,4-dihydroxyphenylethyleneglycol, 3-demethylubiquinone-8, 3-hexaprenyl-4,5-dihydroxybenzoic acid, C17554, L-homocysteine, N-acetylserotonin, coproporphyrinogen III, diphosphoric acid, dopamine, guanidinoacetic acid, nicotinamide, phosphatidylethanolamine, phosphoric acid.
(S)-3-methyl-2-oxovaleric acid reacts with Enzyme N6-(lipoyl)lysine, ammonia, hydrogen peroxide, thiamine(1+) diphosphate.
L-Tetrahydro-folic acid reacts with 2-Methylserine, 5-formamido-1-(5-phospho-D-ribosyl)imidazole-4-carboxamide, L-methionine, N(2)-formyl-N(1)-(5-phospho-D-ribosyl)glycinamide, N-Formimino-L-glutamate, S(8)-aminomethyldihydrolipoylprotein, formic acid.
Each of 5-Formimino-tetrahydro-folic acid, D-Glucosamine 6-phosphate, 3-Phospho-hydroxy-pyruvic acid, 7,8-Dihydro-pteroic acid reacts with L-glutamic acid.
NAD reacts with ATP, NADPH.
D-Fructose 6-phosphate reacts with D-glyceraldehyde 3-phosphate, L-glutamine, ammonia, phosphoric acid.
Reduced thioredoxin reacts with ADP, CDP.
Lecithin reacts with CMP, L-serine; Ceramide [PMID 15271800].
T antigen reacts with CMP-N-acetyl-beta-neuraminic acid.
Nonaprenyl-4-hydroxybenzoate reacts with C05848, diphosphoric acid.
Solanesyl diphosphate reacts with 4-hydroxybenzoic acid, Polyprenyl diphosphate.
Each of 3alpha,7alpha-dihydroxy-5beta-cholestan-26-oic acid, PAF reacts with coenzyme A.
UDP-N-acetylgalactosamine reacts with (2S)-2-hydroxy monocarboxylic acid, N-acetylneuraminyl-(2->8)-N-acetylneuraminyl-(2->8)-N-acetylneuraminyl-(2->3)-beta-D-galactosyl-(1->4)-beta-D-glucosyl-(1<->1')-N-acylsphingosine, Protein serine, alpha-D-galactosyl-(1->4)-beta-D-galactosyl-(1->4)-beta-D-glucosylceramide, alpha-Fuc-(1->2)-[alpha-Fuc-(1->2)-beta-Gal-(1->3)-alpha-GalNAc-(1->3)]-beta-Gal-(1->4)-beta-GlcNAc-(1->3)-beta-Gal-(1->4)-beta-Glc-(1<->1')-Cer, alpha-N-acetylneuraminyl-(2->3)-beta-D-galactosyl-(1->4)-beta-D-glucosyl-(1<->1')-ceramide, alpha-Neu5NAc-(2->8)-alpha-Neu5NAc-(2->3)-beta-D-Gal-(1->4)-beta-D-Glc-(1<->1')-Cer, beta-D-GlcpA-(1->3)-beta-D-Galp-(1->3)-beta-D-Galp-(1->4)-beta-D-Xylp, beta-D-galactosyl-(1->4)-beta-D-glucosyl-(1<->1)-N-acylsphingosine.
Each of IP4, D-Mannose 6-phosphate, Thiamin triphosphate, GTP, 1-phosphatidyl-1D-myo-inositol 3,4-bisphosphate, myo-inositol 1,3,4,6-tetrakisphosphate, 2'-deoxyguanosine 5'-monophosphate reacts with ADP.
Each of Phosphopantetheine, 3-dehydro-4-methylzymosterol, coproporphyrinogen III, (S)-(+)-allantoin reacts with carbon dioxide.
Each of Neu5Ac, (2-aminoethyl)phosphonic acid, riboflavin reacts with CTP.
Each of Pyridoxal, all-trans-retinoic acid reacts with hydrogen peroxide.
CMP reacts with (3S)-citryl-CoA, 1,4-bis(2-ethylhexyl) sulfosuccinate, 1-(3-sn-phosphatidyl)-sn-glycerol 3-phosphate, 1-(alk-1-enyl)-2-acyl-sn-glycero-3-phosphoethanolamine, 1-alkyl-2-acyl-sn-glycero-3-phosphoethanolamine, 1-phosphatidyl-1D-myo-inositol, GM1b, Lecithin, MSGG, N-[(R)-4-phosphopantothenoyl]-L-cysteine, N-acetylneuraminyl-(2->8)-N-acetylneuraminyl-(2->8)-N-acetylneuraminyl-(2->3)-beta-D-galactosyl-(1->4)-beta-D-glucosyl-(1<->1')-N-acylsphingosine, PAF, Sphingomyelin, alpha-N-acetylneuraminyl-(2->3)-beta-D-galactosyl-(1->3)-N-acetyl-alpha-D-galactosaminyl group, alpha-N-acetylneuraminyl-(2->3)-beta-D-galactosyl-(1->4)-beta-D-glucosyl-(1<->1')-ceramide, alpha-Neu5Ac-(2->3)-beta-D-Gal-(1->3)-beta-D-GalNAc-(1->4)-[alpha-Neu5Ac-(2->8)-alpha-Neu5Ac-(2->3)]-beta-D-Gal-(1->4)-beta-D-Glc-(1<->1')-Cer, alpha-Neu5Ac-(2->8)-alpha-Neu5Ac-(2->3)-beta-Gal-(1->3)-beta-GalNAc-(1->4)-[alpha-Neu5Ac-(2->3)]-beta-Gal-(1->4)-beta-Glc-(1<->1')-Cer, alpha-Neu5Ac-(2->8)-alpha-Neu5Ac-(2->3)-beta-Gal-(1->3)-beta-GalNAc-(1->4)-beta-Gal-(1->4)-beta-Glc-(1<->1')-Cer, alpha-Neu5Ac-(2->8)-alpha-Neu5Ac-(2->3)-beta-Gal-D-(1->3)-beta-D-GalNAc-(1->4)-[alpha-Neu5Ac-(2->8)-alpha-Neu5Ac-(2->3)]-beta-D-Gal-(1->4)-beta-D-Glc-(1<->1')-Cer, alpha-Neu5NAc-(2->8)-alpha-Neu5NAc-(2->3)-beta-D-Gal-(1->4)-beta-D-Glc-(1<->1')-Cer, alpha-NeuNAc-(2->3)-beta-D-Gal-(1->3)-beta-D-GalNAc-(1->4)-[alpha-NeuNAc-(2->3)]-beta-D-Gal-(1->4)-beta-D-Glc-(1<->1')-Cer, cardiolipin, cytidine 5'-monophosphate, diphosphoric acid, phosphatidylethanolamine.
C17554 reacts with 3-hexaprenyl-4,5-dihydroxybenzoic acid.
2-Lysolecithin reacts with alpha-linolenic acid, arachidonic acid.
N-Acetyl-L-glutamate reacts with L-ornithine, coenzyme A.
2-Oxo-5-aminovalerate reacts with D-alpha-amino acid, ammonia, hydrogen peroxide.
Each of Hexadecenal, 1-O-(alk-1-enyl)-2-O-acylglycerol reacts with O-phosphoethanolamine.
Each of Sphingomyelin, 1D-myo-inositol 1,4,5-trisphosphate reacts with 1,2-diacyl-sn-glycerol.
Xanthine reacts with 5-O-phosphono-alpha-D-ribofuranosyl diphosphate, alpha-D-ribose 1-phosphate, hydrogen peroxide.
Ceramide reacts with UDP-D-glucose [PMID 15271800]; CDP-choline, D-Galactose, Glucose, Lecithin, PHOSPHOCHOLINE, UDP-D-galactose, UDPglucose, acceptor.
D-Ribose 5-phosphate reacts with D-xylulose 5-phosphate, hypoxanthine.
3-Oxopropanoate reacts with L-alanine, L-glutamic acid, coenzyme A.
galactose-1-phosphate reacts with UDP-D-glucose, UDPglucose.
NADP reacts with ADP, NADH.
Triphosphate reacts with adenosylcob(III)yrinic acid a,c-diamide.
UDP-D-glucose reacts with Ceramide [PMID 15271800]; dolichyl phosphate.
Hydroxyproline reacts with FAD, carbon dioxide, succinic acid.
PHOSPHOCHOLINE reacts with ADP, CTP, Ceramide.
UDP-D-galactose reacts with Gal-Xyl-Ser (linker glycan), Ceramide, D-glucosyl-N-acylsphingosine, GA2, Glucose, N(4)-\{N-acetyl-beta-D-glucosaminyl-(1->2)-alpha-D-mannosyl-(1->3)-[N-acetyl-beta-D-glucosaminyl-(1->2)-alpha-D-mannosyl-(1->6)]-beta-D-mannosyl-(1->4)-N-acetyl-beta-D-glucosaminyl-(1->4)-[alpha-L-fucosyl-(1->6)]-N-acetyl-beta-D-glucosaminyl\}-L-asparagine, N-acetyl-beta-D-glucosaminyl-(1->3)-beta-D-galactosyl-(1->4)-beta-D-glucosylceramide(d18:1(4E)), UDP-alpha-D-galactose, alpha-D-glucose 1-phosphate, alpha-L-Fuc-(1->2)-beta-D-Gal-(1->3)-beta-D-GlcNAc-(1->3)-beta-D-Gal-(1->4)-beta-D-Glc-(1->1')-Cer, alpha-L-Fuc-(1->2)-beta-D-Gal-(1->4)-beta-D-GlcNAc-(1->3)-beta-D-Gal-(1->4)-beta-D-Glc-(1->1')-Cer, beta-D-GalNAc-(1->4)-[alpha-Neu5Ac-(2->3)]-beta-D-Gal-(1->4)-beta-D-Glc-(1<->1')-Cer, beta-D-GalNAc-(1->4)-[alpha-Neu5Ac-(2->8)-alpha-Neu5Ac-(2->3)]-beta-D-Gal-(1->4)-beta-D-Glc-(1<->1')-Cer, beta-D-GlcpNAc-(1->3)-beta-D-Galp-(1->4)-beta-D-GlcpNAc-(1->3)-beta-D-Galp-(1->4)-beta-D-Glcp-(1<->1')-Cer, beta-D-galactosyl-(1->4)-beta-D-glucosyl-(1<->1)-N-acylsphingosine, beta-D-xylose, beta-GalNAc-(1->4)-[alpha-Neu5Ac-(2->8)-alpha-Neu5Ac-(2->8)-alpha-Neu5Ac-(2->3)]-beta-Gal-(1->4)-beta-Glc-(1->1')-Cer.
Cerebroside reacts with 3'-phospho-5'-adenylyl sulfate, UDP.
5'-Phospho-ribosyl-N-formyl-glycinamidine reacts with ADP, L-glutamic acid, phosphoric acid.
C05848 reacts with Nonaprenyl-4-hydroxybenzoate, diphosphoric acid.